ethylenediaminetriacetate (cpd34894) in ModelSEED biochemistry

formula C8H12N2O6, charge -2, mass 233.2; SMILES O=C([O-])CNCC[NH+](CC(=O)[O-])CC(=O)[O-]; InChIKey OUDSFQBUEBFSPS-UHFFFAOYSA-L

Synonyms: 2,2'-({2-[(carboxylatomethyl)amino]ethyl}azaniumyl)diacetate; ethylenediaminetriacetic acid

MetaCyc CPD-18914; ChEBI 131921

Formed in:
- O2 + EDTA + FMNH2 => H2O + Glyoxalate + FMN + H+ + ethylenediaminetriacetate (rxn43806)
Consumed in:
- O2 + FMNH2 + ethylenediaminetriacetate => H2O + Glyoxalate + FMN + ethylenediamine-N,N'-diacetate (rxn41505)